An enzyme

[Reaction]
* 1,4-diguanidinobutane + H2O = agmatine + urea

[Reactions in KEGG]
* Agmatine + Urea <=> Arcaine + H2O (R01418)

[Substrates]
* 1,4-diguanidinobutane; H2O

[Products]
* agmatine; urea

Name of this enzyme: diguanidinobutanase
EC 3.5.3.20
Class: Hydrolases > Acting on carbon-nitrogen bonds, other than peptide bonds > In linear amidines
Systematic name: 1,4-diguanidinobutane amidinohydrolase

[Comment]
* Other diguanidinoalkanes with 3 to 10 methylene groups can also act, but more slowly.

[History]
* EC 3.5.3.20 created 1992

[References]
* Yorifuji T et al. Degradation of alpha,omega-diguanidinoalkanes and a novel enzyme, diguanidinobutane amidohydrolase, in Pseudomonas putida. Agric Biol Chem 53:3003-3009 (1989)
